L-tryptophan degradation XII (Geobacillus)

Source: MetaCyc pathway diagram

Processes:
1. O2 + trp => N-formylkynurenine
   catalysed by: tryptophan dioxygenase (needs or is activated by heme b, α-methyltryptophan) (inhibited by indole, CO, hydroxylamine, tryptamine, azide, hydrogen cyanide, 5-hydroxy-L-tryptophan, indole-3-propanoate); tryptophan dioxygenase (needs or is activated by L-ascorbate, heme b) (inhibited by 3-hydroxyanthranilate, actinomycin D, hydrogen cyanide, 3-hydroxy-L-kynurenine); tryptophan 2,3-dioxygenase; tryptophan dioxygenase (needs or is activated by heme b, Cu2+) (inhibited by CO, hydrogen cyanide); IDO; AcmG; KynA
2. N-formylkynurenine + H2O => H+ + L-kynurenine + formate
   catalysed by: arylformamidase; kynurenine formamidase I (inhibited by Zn2+, sulfite, fluoride, Ag+, Hg2+, dithionite, Cu2+, arsenate); kynurenine formamidase II (inhibited by Zn2+, arsenate, Cu2+, sulfite, Ag+, fluoride, dithionite, Hg2+); KynB (inhibited by EDTA); AcmF
3. H2O + L-kynurenine => H+ + ala + anthranilate
   catalysed by: Kyn; kynureninase
4. FADH2 + O2 + anthranilate => FAD + H+ + 3-hydroxyanthranilate + H2O
   catalysed by: GTNG_3160
5. O2 + 3-hydroxyanthranilate => H+ + aminocarboxymuconate semialdehyde
   catalysed by: BNA1; NbaC (needs or is activated by Fe2+) (inhibited by Cd2+, Zn2+, Cu2+); 3-hydroxyanthranilate 3,4-dioxygenase; 3-HAO (needs or is activated by Fe2+) (inhibited by Cd2+, 3-hydroxybenzoate, Zn2+); NbaC
6. aminocarboxymuconate semialdehyde + H+ => (2Z,4E)-2-amino-6-oxohexa-2,4-dienoate + CO2
   catalysed by: ACMSD (needs or is activated by Fe2+, Co2+) (inhibited by picolinate, quinolinate, kynurenate, Cd2+, Fe3+, Cr3+, Zn2+); aminocarboxymuconate-semialdehyde decarboxylase; NbaD
7. H2O + NAD+ + (2Z,4E)-2-amino-6-oxohexa-2,4-dienoate => (2Z,4E)-2-aminomuconate + NADH + H+
   catalysed by: AmnC; 2-aminomuconate-semialdehyde dehydrogenase (inhibited by p-chloromercuribenzoate, Ni2+, Co2+, Cu2+, Hg2+); AmnC (inhibited by p-chloromercuribenzoate, Hg2+, Ag+); 2-aminomuconate semialdehyde dehydrogenase; NbaE; CnbD
8. H2O + (2Z,4E)-2-aminomuconate => (3E)-2-oxohex-3-enedioate + ammonium
   catalysed by: 2-aminomuconate deaminase; AmnD (inhibited by Pb2+, Hg2+, Cu2+); NbaF
9. H+ + (3E)-2-oxohex-3-enedioate => (2Z)-2-hydroxypenta-2,4-dienoate + CO2
   catalysed by: NbaG; PraD; AmnE (needs or is activated by Mg2+, Mn2+) (inhibited by Fe3+, Cu2+, Ag+, Fe2+); CnbF; 2-oxo-3-hexenedioate decarboxylase (needs or is activated by Mg2+) (inhibited by N-ethylmaleimide, Fe2+, iodoacetate, Mn2+, tiron, ferricyanide, p-chloromercuribenzoate, Co2+); XylI
10. H2O + (2Z)-2-hydroxypenta-2,4-dienoate => (S)-4-hydroxy-2-oxopentanoate
   catalysed by: MhpD (needs or is activated by Mn2+) (inhibited by oxalate); XylJ; TodG; AhdF (needs or is activated by Mg2+) (inhibited by Hg2+); CnbE; 2-oxopent-4-enoate hydratase
11. (S)-4-hydroxy-2-oxopentanoate <=> pyruvate + acetaldehyde
   catalysed by: CmtG; 4-hydroxy-2-oxovalerate aldolase; TodH; DmpG (needs or is activated by Mn2+) (inhibited by Zn2+, NADH); MhpE; XylK
12. NAD+ + acetaldehyde + coenzyme A <=> NADH + H+ + acetyl-CoA
   catalysed by: CmtH; acetaldehyde dehydrogenase; DmpF; 133318 [chloroplast]; AdhE; MhpF; TodI; AdhE (needs or is activated by Fe2+, a thiol, NAD+, 3-pyridinecarboxaldehyde adenine dinucleotide) (inhibited by benzaldehyde, guaiacol, ADP-D-ribose, AMP); aldehyde dehydrogenase; EutE

Identifier: PWY-6505
